Automatic matches of the figure's words to Homo sapiens gene names (unchecked): ZEB1, MIR708, APC, LINC-ROR, ABCB1, CD4

Caption: Wnt/β-catenin signaling pathway regulation of HCC biological behaviors. (A) Biomolecules targeting the Wnt/β-catenin signaling pathway modulate HCC proliferation, invasion, and apoptosis. (B) Role of Wnt/β-catenin signaling pathway in immunity. Wnt ligands within the tumor microenvironment impair DC function, thereby suppressing the priming and activation of CD8+ cytotoxic T cells and preventing their anti-tumor activity. β-catenin in CD8+ T cells reduces phospholipase C-gamma 1 activity, which is essential for T cell activation. Furthermore, Wnt/β-catenin activation in CD4+ regulatory T cells (Tregs) induces RORγt expression, promoting immune evasion. (C) Contribution of Wnt/β-catenin signaling pathway to tumer resistance
Paper: Chinese herbal medicines: the modifier of hepatocellular carcinoma targeting Wnt/β-catenin signaling pathway. Yifan Zhang, et al. Front Pharmacol. 2025;16(NA). PMC12415018, F3
Pathway figure: Wnt/Beta-catenin signaling pathway regulation of HCC biological behaviors
